9-Bromo-17beta-hydroxy-17-methylandrost-4-ene-3,11-dione
KEGG compound C15371

Properties:
- Formula: C20H27BrO3
- Exact mass: 394.1144
- Mol weight: 395.3306

Cross-references:
- PubChem: 17396368
- ChEBI: 79873
- NIKKAJI: J81.171H
